Organism: Canis lupus familiaris
Source: CORUM 5.0

Subunits:
GNA11
ITPR1
ITPR3
PLCB1
PLCB2
PLCB3
STX3
TRPC3
TRPC6

Complex: TRPC3-TRPC6-Ca2+-signaling complex